YPT1 (SGD:S000001856)
Organism: Saccharomyces cerevisiae S288C
Type: Gene Ontology causal activity model

Annotated activities:
- YPT1 has GTPase activity [PMID 9447979]
- YPT1 has SNARE binding [PMID 18388317]
- YPT1 has SNARE binding; input UFE1 [PMID 18388317]
- YPT1 acts in Golgi vesicle budding [PMID 18388317]
- YPT1 acts in reticulophagy [PMID 26181331]
- YPT1 acts in COPII-coated vesicle budding [PMID 15689495]
- YPT1 acts in protein localization to phagophore assembly site (input HRR25) [PMID 26195667]
- YPT1 acts in cytoplasm to vacuole targeting by the Cvt pathway [PMID 20375281]
- YPT1 acts in macroautophagy [PMID 20375281]
- YPT1 acts in obsolete Golgi vesicle docking [PMID 9545229]
- YPT1 acts in early endosome to Golgi transport [PMID 20059749]
- YPT1 acts in regulation of endoplasmic reticulum unfolded protein response [PMID 22844259]
- YPT1 acts in endocytic recycling [PMID 20059749]
- YPT1 acts in SNARE complex disassembly [PMID 9157884]
- YPT1 acts in endoplasmic reticulum to Golgi vesicle-mediated transport [PMID 2504726]
- YPT1 acts in pre-mRNA catabolic process [PMID 22844259]
- YPT1 acts in SNARE complex assembly [PMID 8603910]
- YPT1 acts in retrograde vesicle-mediated transport, Golgi to endoplasmic reticulum [PMID 18388317]
Other statements:
- YPT1 (located in Golgi membrane) [PMID 10747087]
- YPT1 (located in Golgi stack) [PMID 12802060]
- YPT1 (located in cis-Golgi network) [PMID 26906739]
- YPT1 (located in cytoplasmic vesicle) [PMID 23129774]
- YPT1 (located in endoplasmic reticulum membrane) [PMID 10747087]
- YPT1 (located in mitochondrion) [PMID 16823961]
- YPT1 (located in phagophore assembly site) [PMID 20375281]